# Mycolic acid
KEGG compound C22878
Also called: Mycolate

## Properties
Formula: C10H18O3R(R1)

## Reactions
Trehalose dimycolate + H2O <=> Mycolic acid + Trehalose monomycolate (R13279)

## Pathways
Mycolic acid biosynthesis (map00074)
Metabolic pathways (map01100)
Biosynthesis of secondary metabolites (map01110)

## Comment
Generic compound in reaction hierarchy
R1 = meromycolic chain
R = alpha-branch chain

## Cross-references
PubChem: 497620230
